Organism: Mus musculus
Source: PhosphoSitePlus regulatory sites

Modified sites with a known effect (2):
- Y760 phosphorylation: EQFEYTAyIIHAHKD | domain TIR | process: cell growth, induced; transcription, induced | PMID 24526685
- K766 ubiquitylation: AYIIHAHkDRDWVWE | domain TIR | function: protein degradation; ubiquitination | process: transcription, inhibited | note: K48 linked polyubiquitylation | PMID 31076723

Protein: Tlr3 (toll-like receptor 3)
Protein type: Membrane protein, integral; Receptor, cytokine
UniProt: Q99MB1
